One subsystem of iBsu1103 (BioModels MODEL2408030002), a genome-scale metabolic model of an unnamed organism: 3 reactions and 4 genes.

1. 2-Hydroxy-5-methyl-cis,cis-muconate 2-Oxo-5-methyl-cis-muconate, EC 5.3.2.-
   2 Hydroxy 5 methyl cis,cis muconate <=> 2 Oxo 5 methyl cis muconate  (cytosol)
   Genes: (MUY_04119) or (MUY_04130)

2. Octaprenyl-hydroxybenzoate decarboxylase, EC 4.1.1.-
   H+_H + 3 Octaprenyl 4 hydroxybenzoate => CO2_CO2 + 2 Octaprenylphenol  (cytosol)
   Genes: MUY_00402

3. Acylamide aminohydrolase, EC 3.5.1.4
   H2O_H2O + Benzamide_C7H7NO => NH3_H4N + Benzoate_C7H5O2  (cytosol)
   Genes: MUY_01519

Genes: MUY_04119, MUY_04130, MUY_00402, MUY_01519

Subsystem: Metabolism of Aromatic Compounds